taxiphyllin bioactivation

Organisms with evidence: not recorded in this copy
Source: MetaCyc

Reactions in order:
1. taxiphyllin + H2O => 4-hydroxybenzaldehyde + hydrogen cyanide + D-glucopyranose (EC 4.1.2.-; RXN-13600)
   enzyme: taxiphyllin glucosidase, gene not recorded

Identifier: PWY-7089
Pathway class: Cyanogenic Glucoside Degradation
Expected taxonomic range: Spermatophyta
